Organism: Homo sapiens
Source: CORUM
Cell line: HEK293 cells
Purification: coimmunoprecipitation; x-ray crystallography; tandem affinity purification
Reference: PMID 20864041

Subunits (2):
- NSMCE1 (NSE1 component of SMC5/6 complex): Non-structural maintenance of chromosomes element 1 homolog
- NSMCE3 (NSE3 component of SMC5/6 complex): Non-structural maintenance of chromosomes element 3 homolog

Complex: NSMCE1-NSMCE3 complex
MAGE-G1 (NSMCE3) directly enhances NSE1 ubiquitin ligase activity in vitro through binding NSE1 (NSMCE1).
Synonyms: MAGEG1-NSE1 complex
Functions: ubiquitin ligase complex; nucleus
